Pathway: pentose phosphate pathway
Organism: Bifidobacterium adolescentis (strain ATCC 15703 / DSM 20083 / NCTC 11814 / E194a)

Class: Carbohydrate degradation

Sub-pathway: D-ribose 5-phosphate from D-ribulose 5-phosphate (non-oxidative stage)
Step 1 of 1: Ribose-5-phosphate isomerase A, gene rpiA (BAD_0361), UniProt A1A0A9, EC 5.3.1.6
  aldehydo-D-ribose 5-phosphate = D-ribulose 5-phosphate [RHEA:14657]
  Function: Catalyzes the reversible conversion of ribose-5-phosphate to ribulose 5-phosphate.
  Evidence for the pathway: by sequence model
